Cdca7: innate immunity interactions
Curated in InnateDB. Organism: Mus musculus.

Cdca7 interacts with Irf8 (physical association; Cdca7 dna). chromatin immunoprecipitation array, macrophage, ascites, PMID 21731497